Pathway: L-tryptophan biosynthesis
Organism: Escherichia coli O6:K15:H31 (strain 536 / UPEC)

Class: Amino-acid biosynthesis

Sub-pathway: L-tryptophan from chorismate
Step 5 of 5: Tryptophan synthase alpha chain, gene trpA (ECP_1308), UniProt Q0TIB0, EC 4.2.1.20
  (1S,2R)-1-C-(indol-3-yl)glycerol 3-phosphate + L-serine = D-glyceraldehyde 3-phosphate + L-tryptophan + H2O [RHEA:10532]
  Evidence for the pathway: by sequence model
Step 5 of 5: Tryptophan synthase beta chain, gene trpB (ECP_1309), UniProt Q0TIA9, EC 4.2.1.20
  (1S,2R)-1-C-(indol-3-yl)glycerol 3-phosphate + L-serine = D-glyceraldehyde 3-phosphate + L-tryptophan + H2O [RHEA:10532]
  Cofactors: pyridoxal 5'-phosphate
  Function: The beta subunit is responsible for the synthesis of L-tryptophan from indole and L-serine.
  Evidence for the pathway: by sequence model
